The Follicular Automaton Model for Hair Cycles (CellML model, repository ModelEngineering/ExplorerSB)

Publication: PMID 11846603

This CellMl model runs in OpenCell and COR to recreate the same steady state output of the original published model (as seen in in figure 5(d)). The units have been checked and they are consistent. The CellMl model represents the deterministic version of the follicular automaton model. Currently CellML cannot be used to describe stochastic variables.
ABSTRACT: Human scalp hair consists of a set of about 10 to the 5 follicles which progress independently through developmental cycles. Each hair follicle successively goes through the anagen (A), catagen (C), telogen (T) and latency (L) phases that correspond, respectively, to growth, arrest and hair shedding before a new anagen phase is initiated. Long-term experimental observations in a group of ten male, alopecic and non-alopecic volunteers allowed determination of the characteristics of hair follicle cycles. On the basis of these observations, we previously proposed a follicular automaton model to simulate the dynamics of human hair cycles and the development of different patterns of alopecia [Halloy et al. (2000) Proc. Natl Acad. Sci. U.S.A.97, 8328-8333]. The automaton model is defined by a set of rules that govern the stochastic transitions of each follicle between the successive states A, T, L and the subsequent return to A. These transitions occur independently for each follicle, after time intervals given stochastically by a distribution characterized by a mean and a standard deviation. The follicular automaton model was shown to account both for the dynamical transitions observed in a single follicle, and for the behaviour of an ensemble of independently cycling follicles. Here, we extend these results and investigate additional properties of the model. We present a deterministic version of the follicular automaton. We show that numerical simulations of the stochastic version of the automaton yield steady-state level of follicles in the different phases which approach the levels predicted by the deterministic equations as the number of follicles progressively increases. Only the stochastic version can successfully reproduce the fluctuations of the fractions of follicles in each of the three phases, observed in small follicle populations. When the standard deviation is reduced or when the follicles become otherwise synchronized, e.g. by a periodic external signal inducing the transition of anagen follicles into telogen phase, large-amplitude oscillations occur in the fractions of follicles in the three phases. These oscillations are not observed in humans but are reminiscent of the phenomenon of moulting observed in a number of mammalian species. Copyright 2002 Elsevier Science Ltd.
The original paper reference is cited below:
The Follicular Automaton Model: Effect of Stochasticity and of Synchronization of Hair Cycles, J. Halloy, B.A. Bernard, G. Loussouarn and A. Goldbeter, 2002, Journal of Theoretical Biology , 214, 469-479. PubMed ID: 11846603

Component L
  values: L = 0.33 fraction
  L_0 = mu_L / (mu_A + mu_T + mu_L)
  d(L)/dtime = 1 / mu_T * T - 1 / mu_L * L + epsilon * M
Component A
  values: A = 0.34 fraction
  A_0 = mu_A / (mu_A + mu_T + mu_L)
  d(A)/dtime = 1 / mu_L * L - 1 / mu_A * A
Component T
  values: T = 0.33 fraction
  T_0 = mu_T / (mu_A + mu_T + mu_L)
  d(T)/dtime = 1 / mu_A * A - 1 / mu_T * T
Component M
  values: M = 0 fraction
  d(M)/dtime = epsilon * T
Component reaction_constants
  values: mu_L = 2 month, mu_A = 3.6 month, mu_T = 2.4 month, epsilon = 0 first order rate constant